Automatic matches of the figure's words to Homo sapiens gene names (unchecked): ADA, ALB, CSTA, TNC, CP, GAST, AN

Caption: Molecular enrichment networks of genes associated with diabesity and the cluster 1 network enrichment analysis. Visualization of GO gene enrichment profiling using Cytoscape on the basis of ClueGO/CluePedia network processing deciphered from cluster 1. A combination cluster enrichment analysis, such as the GO BF, MF, and KEGG pathway, was provided by the plugin. GO term network connectivity identified by gene-shared edges and cohesive clusters (kappa score ≥ 0.4) and showing pathways (p-value ≤ 0.05). The node size indicates the p-value. The color code of nodes corresponds to the functional group to which they belong. Bold colored characters signify the most essential functional terms which define the pathways within each class. Each node constitutes a precise term for cluster 1.
Paper: Involvement of Essential Signaling Cascades and Analysis of Gene Networks in Diabesity. Udhaya Kumar S., et al. Genes (Basel). 2020 Nov;11(11):1256. PMC7693799, F5
Pathway figure: Molecular enrichment networks of genes associated with diabesity and the cluster 1 network enrichment analysis
